Pathway figure: Integrated networks of glutathione and glycerophospholipid metabolism showing host-microbiome interactions on weaning
Paper: Multi-omics integrated approach reveals host-microbiome interactions
in the adaptive mechanisms of weaning piglets. Ji-Yeong Lee, et al. J Anim Sci Technol. 2026 Mar;68(2). PMC13071673, F12
Automatic matches of the figure's words to Homo sapiens gene names (unchecked): PC, SDC1, GPCPD1, GCLC, GSS, ANPEP, LAP3

Caption: (A) Glycerophospholipid metabolism pathway, (B) Glutathione metabolism pathway. Red boxes indicate upregulated DEGs, blue boxes show downregulated DEGs. CMP scores indicate microbial contribution to metabolite. DEG, differentially expressed genes; CMP, community metabolic potential
